(2R,3S)-2-hexyl-3-hydroxydecanoate (cpd34446) in ModelSEED biochemistry

formula C16H31O3, charge -1, mass 271.419; SMILES CCCCCCC[C@H](O)[C@@H](CCCCCC)C(=O)[O-]; InChIKey MAJPNCZLAWPPTG-CABCVRRESA-M

MetaCyc CPD-19864

Consumed in:
- ATP + (2R,3S)-2-hexyl-3-hydroxydecanoate <=> PPi + AMP + 3-hexyl-4-septyloxetan-2-one (rxn42020)
- NADP + (2R,3S)-2-hexyl-3-hydroxydecanoate <=> NADPH + H+ + (2R)-2-hexyl-3-oxodecanoate (rxn43224)